Organism: Escherichia coli K-12 MG1655
Source: EcoCyc 27.1

Steps:
1. H+ + NADPH + 2,5-didehydro-D-gluconate => 2-keto-D-gluconate + NADP+ (EC 1.1.1.274)
   no enzyme is linked to this step in the database
2. H+ + 2,5-didehydro-D-gluconate + NADPH => 5-dehydro-D-gluconate + NADP+ (EC 1.1.1)
   enzyme: 2,5-diketo-D-gluconate reductase, encoded by ghrB (b3553); evidence: experimental, PMID 9811658
3. 2,5-didehydro-D-gluconate + NADPH + H+ => 2-keto-L-gulonate + NADP+ (EC 1.1.1.346)
   enzyme: 2,5-diketo-D-gluconate reductase, encoded by dkgA (b3012), dkgB (b0207); evidence: experimental, PMID 10427017
   follows step 1
4. 2-keto-L-gulonate + NADPH + H+ => L-idonate + NADP+ (EC 1.1.1)
   enzyme: 2-keto-L-gulonate reductase, encoded by ghrB (b3553); evidence: experimental, PMID 9811658
5. H+ + 2-keto-D-gluconate + NADPH => NADP+ + D-gluconate (EC 1.1.1.215)
   enzyme: 2-keto-D-gluconate reductase, encoded by ghrB (b3553); Km 2-keto-D-gluconate 1500 µM; kcat 2-keto-D-gluconate 40.7 /s; evidence: experimental, PMID 9811658, 11237876
   follows step 1, 7
6. NAD(P)+ + L-idonate <=> NAD(P)H + 5-dehydro-D-gluconate + H+ (EC 1.1.1.264)
   enzyme: L-idonate 5-dehydrogenase, encoded by idnD (b4267); Km 5-dehydro-D-gluconate 1000 µM, L-idonate 25000 µM; evidence: experimental, PMID 9658018
7. NAD(P)H + 5-dehydro-D-gluconate + H+ <=> NAD(P)+ + D-gluconate (EC 1.1.1.69)
   enzyme: 5-keto-D-gluconate 5-reductase, encoded by idnO (b4266); Km 5-dehydro-D-gluconate 500 µM, D-gluconate 2000 µM; evidence: experimental, PMID 9658018, 10427017. Note: The specific activity of the enzyme in the 5-keto-D-gluconate 5-reductase direction is more than 10-fold higher than in the oxidation direction [PMID 9658018]. Although the enzyme can utilize both NADH and NADPH, it has three times the activity using NADH [PMID 10427017].
8. ATP + D-gluconate => H+ + ADP + D-gluconate 6-phosphate (EC 2.7.1.12)
   enzyme: D-gluconate kinase, encoded by gntK (b3437); inhibited by pyruvate; Km ATP 123 µM, D-gluconate 42 µM; evidence: experimental, PMID 8925917, 8655507. Note: Partial purification of a gluconokinase was first described in E. coli B [PMID 14832279].
   enzyme: D-gluconate kinase, encoded by idnK (b4268); evidence: experimental, PMID 3040894. Note: Partial purification of a gluconokinase was first described in E. coli B [PMID 14832279].

Genes (7): ghrB, dkgA, dkgB, idnD, idnO, gntK, idnK

Pathway name: ketogluconate metabolism

Identifier: KETOGLUCONMET-PWY
Pathway class: Aldonic Acid Degradation
Sub-pathways: L-idonate degradation
Linked pathways: D-gluconate 6-phosphate -> pentose phosphate pathway (oxidative branch) I -> Entner-Doudoroff shunt
Evidence: experimental
References: PMID 9811658

Summary:
E. coli can utilize 2-keto-D-gluconate (2KDG) as the sole source of carbon, although it supports only very slow growth. The generation time on minimal medium containing 2KDG is nearly 28 hours [PMID 9811658]. Despite the presence of enzymes that utilize 5-keto-D-gluconate (5KDG), 2,5-diketo-D-gluconate (25DKG), and 2-keto-L-gulonate (2KLG) as substrates, these compounds support only poor growth as the sole source of carbon [PMID 10427017].
